Category: Organ of Corti
Organism: Homo sapiens
Source: UniProt tissue, tissue

Members (3):
ASIC4, BIRC5, PRPH